acyl carrier protein activation

Source: MetaCyc pathway diagram

Processes:
1. an apo acyl-carrier protein + coenzyme A => H+ + a holo acyl-carrier protein + 3',5'-ADP
   catalysed by: AcpS (needs or is activated by Mg2+) (inhibited by potassium chloride, ammonium sulfate, AcpP); Sfp; L-aminoadipate-semialdehyde dehydrogenase-phosphopantetheinyl transferase; AcpT

Identifier: PWY-6012-1
